Glycogen biosynthesis in Thiobacillus denitrificans (strain ATCC 25259 / T1)

Class: Glycan biosynthesis

Member: Glycogen synthase, gene glgA (Tbd_2057), UniProt Q3SH79, EC 2.4.1.21
  [(1->4)-alpha-D-glucosyl](n) + ADP-alpha-D-glucose = [(1->4)-alpha-D-glucosyl](n+1) + ADP + H(+) [RHEA:18189]
  Function: Synthesizes alpha-1,4-glucan chains using ADP-glucose.
  Evidence for the pathway: by sequence model
Member: 1,4-alpha-glucan branching enzyme GlgB, gene glgB (Tbd_2058), UniProt Q3SH78, EC 2.4.1.18
  Transfers a segment of a (1->4)-alpha-D-glucan chain to a primary hydroxy group in a similar glucan chain.
  Evidence for the pathway: by sequence model
Member: Glucose-1-phosphate adenylyltransferase, gene glgC (Tbd_2061), UniProt Q3SH75, EC 2.7.7.27
  alpha-D-glucose 1-phosphate + ATP + H(+) = ADP-alpha-D-glucose + diphosphate [RHEA:12120]
  Evidence for the pathway: by sequence model
